Organism: Drosophila melanogaster
Source: Phospho.ELM

Substrates and sites (2):
- Lam (Lamin): S42 PPSTHSQTASSPLSPTRHSRV; PMID 9013881
- Ote (Otefin): S54 SIGGQASPAASPKKTNRRETL; PMID 9199347

Kinase or kinase group: CDC2 drome
